A compound

Properties:
- Formula: C28H36N2O5
- Exact mass: 480.2624
- Mol weight: 480.59

Classification:
- Phytochemical compounds > Alkaloids > Alkaloids derived from tyrosine > Isoquinoline alkaloids

This compound is Alangicine.
KEGG compound C09327

Cross-references:
- CAS: 16531-04-7
- PubChem: 11518
- ChEBI: 2535
- KNApSAcK: C00001795
- NIKKAJI: J38.517D
